ModelSEED biochemistry: compounds

(S)-albendazole S-oxide (cpd34922): formula C12H15N3O3S, charge 0, mass 281.329; SMILES CCC[S@](=O)c1ccc2[nH]c(NC(=O)OC)nc2c1; InChIKey VXTGHWHFYNYFFV-IBGZPJMESA-N; MetaCyc CPD-20522
alpha-ionylideneethanol (cpd34923): formula C15H24O, charge 0, mass 220.354; SMILES CC1=CCCC(C)(C)[C@H]1/C=C/C(C)=C\CO; InChIKey ZIPASMKGTOANJX-VZTBNBETSA-N; MetaCyc CPD-20087
roseoflavin adenine dinucleotide (cpd34924): formula C28H34N10O15P2, charge -2, mass 811.574; SMILES Cc1cc2nc3c(=O)[nH]c(=O)nc-3n(C[C@H](O)[C@H](O)[C@H](O)COP(=O)([O-])OP(=O)([O-])OC[C@H]3O[C@@H]([n+]4c[n-]c5c(N)ncnc54)[C@H](O)[C@@H]3O)c2cc1N(C)C; InChIKey MHLHGXADKUHZGN-MZWSMYJRSA-L; synonyms RoFAD; MetaCyc CPD-19840; reaction: ATP + H+ + 8-demethyl-8-(dimethylamino)riboflavin 5'-phosphate <=> PPi + roseoflavin adenine dinucleotide (rxn41081)
brassicicolin A (cpd34925): formula C32H48N2O14, charge 0, mass 684.736; SMILES CC(=O)O[C@@H]([C@H](OC(C)=O)[C@@H](COC(=O)[C@H](O)C(C)C)OC(=O)C(C#N)C(C)C)[C@@H](COC(=O)[C@H](O)C(C)C)OC(=O)C(C#N)C(C)C; InChIKey HNNIVTHBHPWRRF-YOFCDJDLSA-N; MetaCyc CPD-16853
(10E,12E)-tetradec-10,12-dienoyl-CoA (cpd34927): formula C35H54N7O17P3S, charge -4, mass 969.83; SMILES C/C=C/C=C/CCCCCCCCC(=O)SCCNC(=O)CCNC(=O)[C@H](O)C(C)(C)COP(=O)([O-])OP(=O)([O-])OC[C@H]1O[C@@H](n2cnc3c(N)ncnc32)[C@H](O)[C@@H]1OP(=O)([O-])[O-]; InChIKey NJQXLXFLYUSGAZ-NEWXNNIYSA-J; synonyms (E,E)-tetradec-10,12-dienoyl-CoA; MetaCyc CPD-17803; reaction: O2 + 2 H+ + (11Z)-Tetradecenoyl-CoA + 2 FERROCYTOCHROME-B5 <=> 2 H2O + 2 FERRICYTOCHROME-B5 + (10E,12E)-tetradec-10,12-dienoyl-CoA (rxn43882)
12-epi-hapalindole H (cpd34928): formula C21H24N2, charge 0, mass 304.434; SMILES [C-]#[N+][C@@H]1[C@H]2c3c[nH]c4cccc(c34)C(C)(C)[C@@H]2CC[C@@]1(C)C=C; InChIKey SLUFHMQYBPOTFZ-MYKSZAICSA-N; MetaCyc CPD-20801
p-nitrothiophenyl-beta-D-glucopyranoside (cpd34930): formula C12H15NO7S, charge 0, mass 317.313; SMILES O=[N+]([O-])c1ccc(S[C@@H]2O[C@H](CO)[C@@H](O)[C@H](O)[C@H]2O)cc1; InChIKey IXFOBQXJWRLXMD-ZIQFBCGOSA-N; MetaCyc CPD-19579
4-Chloroindole-3-acetic_acid (cpd34932): formula C10H7ClNO2, charge -1, mass 208.624; SMILES O=C([O-])Cc1c[nH]c2cccc(Cl)c12; InChIKey WNCFBCKZRJDRKZ-UHFFFAOYSA-M; synonyms 4-chloroindole-3-acetate; 4-chloroindole-3-acetic acid; 4-chloroindoleacetate; 4-chloroindoleacetic acid; MetaCyc CPD-14644
L-aculose (cpd34933): formula C6H8O3, charge 0, mass 128.127; SMILES C[C@@H]1O[C@H](O)C=CC1=O; InChIKey PLYSJDAYJMFETG-NJGYIYPDSA-N; MetaCyc CPD-15812
(2S,3R,6S,9S)-(-)-protoillud-7-ene (cpd34935): formula C15H24, charge 0, mass 204.355; SMILES CC1=C[C@@H]2CC(C)(C)C[C@@H]2[C@@]2(C)CC[C@@H]12; InChIKey XVBFDFFOYTTYHD-OSFYFWSMSA-N; synonyms (2aS,4aS,7aS,7bR)-3,6,6,7b-tetramethyl-2,2a,4a,5,6,7,7a,7b-octahydro-1H-cyclobuta[e]indene; Delta(7,8)-protoilludene; MetaCyc CPD-20080; ChEBI 137530; reaction: Farnesyldiphosphate => PPi + (2S,3R,6S,9S)-(-)-protoillud-7-ene (rxn45325)
L-leucine-p-nitroanilide (cpd34936): formula C12H18N3O3, charge 1, mass 252.292; SMILES CC(C)C[C@H]([NH3+])C(=O)Nc1ccc([N+](=O)[O-])cc1; InChIKey AXZJHDNQDSVIDR-NSHDSACASA-O; MetaCyc CPD-21239
tirandamycin B (cpd34939): formula C22H26NO8, charge -1, mass 433.457; SMILES CC(/C=C/C([O-])=C1\C(=O)CNC1=O)=C\[C@@H](C)[C@H]1OC2(C)OC(C(=O)C3O[C@@]32CO)[C@@H]1C; InChIKey LYJKREGDQDJIDC-OLLBESOUSA-M; MetaCyc CPD-18216; reaction: NADPH + O2 + H+ + tirandamycin A => H2O + NADP + tirandamycin B (rxn43198)
cochliobolin A (cpd34940): formula C25H36O4, charge 0, mass 400.557; SMILES CC(C)=CC1C[C@H](C)[C@]2(CC[C@]3(C)C[C@H]4[C@H](C(=O)C[C@@]4(C)O)/C(C=O)=C\C[C@H]32)O1; InChIKey MWYYLZRWWNBROW-HAHMYURFSA-N; synonyms ophiobolin A; MetaCyc CPD-18465
N6-benzoyladenine (cpd34941): formula C12H9N5O, charge 0, mass 239.236; SMILES O=C(Nc1ncnc2[nH]cnc12)c1ccccc1; InChIKey QQJXZVKXNSFHRI-UHFFFAOYSA-N; MetaCyc CPD-16183
imG2 (cpd34943): formula C14H17N5O5, charge 0, mass 335.319; SMILES Cc1[nH]c2nc3c(ncn3[C@@H]3O[C@H](CO)[C@@H](O)[C@H]3O)c(=O)n2c1C; InChIKey BINGDNLMMYSZFR-QYVSTXNMSA-N; synonyms isowyosine; MetaCyc CPD-15388
reduced coenzyme F420-6 (cpd34947): formula C49H58N9O30P, charge -8, mass 1284.013; SMILES C[C@H](OP(=O)([O-])OC[C@@H](O)[C@@H](O)[C@@H](O)CN1c2cc(O)ccc2Cc2c1[nH]c(=O)[nH]c2=O)C(=O)N[C@@H](CCC(=O)N[C@@H](CCC(=O)N[C@@H](CCC(=O)N[C@@H](CCC(=O)N[C@@H](CCC(=O)N[C@@H](CCC(=O)[O-])C(=O)[O-])C(=O)[O-])C(=O)[O-])C(=O)[O-])C(=O)[O-])C(=O)[O-]; InChIKey HPFIKHMESBWRLP-RUNQWZMZSA-F; synonyms reduced factor 420-6; reduced factor F420-6; MetaCyc CPD-19646
beta-D-galactosyl-chenodeoxycholate (cpd34951): formula C30H50O9, charge 0, mass 554.72; SMILES C[C@H](CCC(=O)O[C@@H]1O[C@H](CO)[C@H](O)[C@H](O)[C@H]1O)[C@H]1CC[C@H]2[C@@H]3[C@H](O)C[C@@H]4C[C@H](O)CC[C@]4(C)[C@H]3CC[C@]12C; InChIKey BRTVMMVBEPKHFJ-QJQBQIMMSA-N; MetaCyc CPD-19690; reaction: Chenodiol + UDP-D-galactopyranose <=> UDP + beta-D-galactosyl-chenodeoxycholate (rxn41720)
glycidol phosphate (cpd34952): formula C3H5O5P, charge -2, mass 152.043; SMILES O=P([O-])([O-])OCC1CO1; InChIKey CUQAEAJXRPDBNM-UHFFFAOYSA-L; MetaCyc CPD-21446
UDP-yelose (cpd34953): formula C20H26N3O19P2, charge -3, mass 674.382; SMILES C[C@H]1O[C@H](OP(=O)([O-])OP(=O)([O-])OC[C@H]2O[C@@H](n3ccc(=O)[nH]c3=O)[C@H](O)[C@@H]2O)[C@H](O)[C@@H](O)[C@H]1NC(=O)CCC(=O)C(=O)[O-]; InChIKey BEKACXKDEJMBLQ-VHPPXOPFSA-K; MetaCyc CPD-19697; reaction: ATP + 2-Oxoglutarate + UDP-4-amino-D-fucose <=> ADP + Phosphate + H+ + UDP-yelose (rxn46053)
apicidin J (cpd34954): formula C34H40N5O7, charge -1, mass 630.719; SMILES COn1cc(C[C@@H]2NC(=O)[C@H](CCCCCC(=O)[O-])NC(=O)[C@H]3CCCN3C(=O)[C@H](Cc3ccccc3)NC2=O)c2ccccc21; InChIKey GQKZQKVIFRYTQN-PFWSVGDOSA-M; MetaCyc CPD-17961
thiomarinol E (cpd34955): formula C32H48N2O9S2, charge 0, mass 668.859; SMILES C/C(=C\C(=O)OCCCCCCCCCC(=O)Nc1c2sscc-2[nH]c1=O)[C@@H](O)[C@@H]1OC[C@H](C/C=C/[C@@H](C)[C@H](C)O)[C@@H](O)[C@H]1O; InChIKey DIZXGLMCRBSVBM-WCCSBUKDSA-N; MetaCyc CPD-17954
rhodamine 123 (cpd34956): formula C21H16N2O3, charge 0, mass 345.377; SMILES COC(=O)c1ccccc1-c1c2ccc(=N)cc-2oc2cc(N)ccc12; InChIKey FCGVBHISQBBIQF-UHFFFAOYSA-N; MetaCyc CPD-21216
N,N,N-trimethyl-1-dodecanaminium (cpd34959): formula C15H34N, charge 1, mass 228.44; SMILES CCCCCCCCCCCC[N+](C)(C)C; InChIKey VICYBMUVWHJEFT-UHFFFAOYSA-N; synonyms N,N,N-trimethyldodecan-1-aminium; dodecane-trimethylamine; dodecyl(trimethyl)azanium; dodecyltrimethylammonium; n-dodecyltrimethylammonium; MetaCyc CPD-14530
(2R)-1,1-dimethylpyrrolidin-1-ium-2-carboxylate (cpd34960): formula C7H13NO2, charge 0, mass 143.185; SMILES C[N+]1(C)CCC[C@@H]1C(=O)[O-]; InChIKey CMUNUTVVOOHQPW-ZCFIWIBFSA-N; synonyms (R)-2-carboxylato-1,1-dimethylpyrrolidinium; D-proline betaine; N,N-dimethyl-D-proline; MetaCyc CPD-17175; ChEBI 134398; reaction: Stachydrine <=> (2R)-1,1-dimethylpyrrolidin-1-ium-2-carboxylate (rxn40581)
2-(dihydroxymethyl)-2-hydroxy-2H-pyran-3(6H)-one (cpd34962): formula C6H8O5, charge 0, mass 160.126; SMILES O=C1C=CCOC1(O)C(O)O; InChIKey CCBGJZIXYONESN-UHFFFAOYSA-N; synonyms cortalcerone; MetaCyc CPD-17902; reaction: 2-Dehydro-D-glucose <=> H2O + 2-(dihydroxymethyl)-2-hydroxy-2H-pyran-3(6H)-one (rxn47866)
isoomphadione (cpd34963): formula C15H20O2, charge 0, mass 232.322; SMILES C[C@H]1C(=O)C=C2[C@@H]1CC(C)(C)C(=O)[C@@H]1C[C@]21C; InChIKey JMDSVFSLIQKRFD-LIEMUPCESA-N; MetaCyc CPD-20162
decylplastoquinone (cpd34964): formula C18H28O2, charge 0, mass 276.418; SMILES CCCCCCCC=CCc1cc(O)c(C)c(C)c1O; InChIKey RKISODIAYAEIBD-UHFFFAOYSA-N; MetaCyc CPD-17761
2-bromoacetyl CoA (cpd34965): formula C23H33BrN7O17P3S, charge -4, mass 884.436; SMILES CC(C)(COP(=O)([O-])OP(=O)([O-])OC[C@H]1O[C@@H](n2cnc3c(N)ncnc32)[C@H](O)[C@@H]1OP(=O)([O-])[O-])[C@@H](O)C(=O)NCCC(=O)NCCSC(=O)CBr; InChIKey RNBXHSPQPNFOKA-GRFIIANRSA-J; synonyms 2-bromoacetyl coenzyme A; MetaCyc CPD-19601
N-acetyl-L-threonine (cpd34968): formula C6H10NO4, charge -1, mass 160.149; SMILES CC(=O)N[C@H](C(=O)[O-])[C@@H](C)O; InChIKey PEDXUVCGOLSNLQ-WUJLRWPWSA-M; synonyms NN-acetylthreonine; MetaCyc CPD-20330
elematrien-12-oate (cpd34969): formula C15H21O2, charge -1, mass 233.33; SMILES C=C[C@]1(C)CC[C@@H](C(=C)C(=O)[O-])CC1C(=C)C; InChIKey VQBGYOCLKVDPDS-ILWWEHDPSA-M; synonyms elematrien-12-oic acid; MetaCyc CPD-16770
6,7-dichloro-L-tryptophan (cpd34970): formula C11H10Cl2N2O2, charge 0, mass 273.118; SMILES [NH3+][C@@H](Cc1c[nH]c2c(Cl)c(Cl)ccc12)C(=O)[O-]; InChIKey FWPPTMJFWIEUPY-QMMMGPOBSA-N; synonyms (2S)-2-azaniumyl-3-(6,7-dichloro-1H-indol-3-yl)propanoate; 6,7-dichlorotryptophan zwitterion; MetaCyc CPD-20614; ChEBI 139336; reaction: O2 + H+ + Cl- + FADH2 + 7-Chloro-L-tryptophan => 2 H2O + FAD + 6,7-dichloro-L-tryptophan (rxn48205)
(1S,2S,3S,4R)-5-(hydroxymethyl)cyclohex-5-ene-1,2,3,4-tetrol (cpd34972): formula C7H12O5, charge 0, mass 176.169; SMILES OCC1=C[C@H](O)[C@H](O)[C@@H](O)[C@@H]1O; InChIKey PJPGMULJEYSZBS-VZFHVOOUSA-N; synonyms valienol; MetaCyc CPD-18795
7-hydroxy-3-isocyanochromen-2-one (cpd34973): formula C10H5NO3, charge 0, mass 187.154; SMILES [C-]#[N+]c1cc2ccc(O)cc2oc1=O; InChIKey QSMXWCFQOASQQD-UHFFFAOYSA-N; MetaCyc CPD-20761; reaction: O2 + FADH2 + 7-hydroxy-3-isocyanochromen-2-one => H2O + FAD + 6,7-dihydroxy-3-isocyanochromen-2-one (rxn47984)
12-deoxycarminomycin (cpd34974): formula C26H28NO9, charge 1, mass 498.508; SMILES CC(=O)[C@]1(O)Cc2cc3c(c(O)c2[C@@H](O[C@H]2C[C@H]([NH3+])[C@H](O)[C@H](C)O2)C1)C(=O)c1c(O)cccc1C3=O; InChIKey IVTIJSPMQMJSEQ-JJZGBLJQSA-O; MetaCyc CPD-15792
adlupulone (cpd34977): formula C26H37O4, charge -1, mass 413.576; SMILES CCC(C)C(=O)[C-]1C(=O)C(CC=C(C)C)C(=O)C(CC=C(C)C)(CC=C(C)C)C1=O; InChIKey XOFIBPKFYAXVTO-UHFFFAOYSA-N; synonyms 5-hydroxy-2-(2-methylbutanoyl)-4,4,6-tris(3-methylbut-2-en-1-yl)-3-oxocyclohexa-1,5-dien-1-olate; MetaCyc CPD-19790; ChEBI 134352; reaction: DMAPP + 4,6--diprenylphlormethylbutanophenone => PPi + H+ + adlupulone (rxn47744)
(1S)-1,23,25-trihydroxy-24-oxocalciol (cpd34978): formula C27H42O5, charge 0, mass 446.626; SMILES C=C1/C(=C/C=C2\CCC[C@]3(C)[C@@H]([C@H](C)CC(O)C(=O)C(C)(C)O)CC[C@@H]23)C[C@@H](O)C[C@@H]1O; InChIKey ARRIBDAUGOLZSJ-BAPALZOMSA-N; synonyms 1,23,25-trihydroxy-24-oxocholecalciferol; 23-hydroxy-24-oxocalcitriol; MetaCyc CPD-15060; reaction: O2 + 2 H+ + 2 Reduced-adrenal-ferredoxins + (1S)-1,25-dihydroxy-24-oxocalciol <=> H2O + 2 Oxidized-adrenal-ferredoxins + (1S)-1,23,25-trihydroxy-24-oxocalciol (rxn40595)
core oligosaccharide-lipid A (E. coli R2 core type) (cpd34979): formula C163H283N3O88P4, charge -10, mass 3816.891; SMILES CCCCCCCCCCCCCC(=O)O[C@H](CCCCCCCCCCC)CC(=O)O[C@@H]1[C@@H](NC(=O)C[C@@H](CCCCCCCCCCC)OC(=O)CCCCCCCCCCC)[C@H](OC[C@H]2O[C@H](OP(=O)([O-])[O-])[C@H](NC(=O)C[C@H](O)CCCCCCCCCCC)[C@@H](OC(=O)C[C@H](O)CCCCCCCCCCC)[C@@H]2O)O[C@H](CO[C@]2(C(=O)[O-])C[C@@H](O[C@]3(C(=O)[O-])C[C@@H](O)[C@@H](O)[C@@H]([C@H](O)CO)O3)[C@@H](O[C@H]3O[C@H]([C@@H](O)CO)[C@@H](OP(=O)([O-])[O-])[C@H](O[C@@H]4O[C@H]([C@H](O)CO[C@H]5O[C@H]([C@@H](O)CO)[C@@H](O)[C@H](O)[C@@H]5O)[C@@H](OP(=O)([O-])[O-])[C@H](O[C@H]5O[C@H](CO[C@H]6O[C@H](CO)[C@H](O)[C@H](O)[C@H]6O)[C@@H](O)[C@H](O[C@H]6O[C@H](CO)[C@@H](O)[C@H](O)[C@H]6O[C@H]6O[C@H](CO)[C@@H](O)[C@H](O)[C@H]6O[C@H]6O[C@H](CO)[C@@H](O)[C@H](O)[C@H]6NC(C)=O)[C@H]5O)[C@@H]4O)[C@@H]3O)[C@@H]([C@H](O)CO)O2)[C@H]1OP(=O)([O-])[O-]; InChIKey IVXQMJFHNMCXLB-DFGPCFHVSA-D; synonyms lipid A-core oligosaccharide (E. coli R2 core type); MetaCyc CPD-21354
10-formyl-5,6,7,8-tetrahydromethanopterin (cpd34980): formula C31H42N6O17P, charge -3, mass 801.677; SMILES C[C@@H]1Nc2nc(N)[nH]c(=O)c2N[C@H]1[C@@H](C)N(C=O)c1ccc(C[C@H](O)[C@H](O)[C@H](O)CO[C@H]2O[C@H](COP(=O)([O-])O[C@@H](CCC(=O)[O-])C(=O)[O-])[C@@H](O)[C@H]2O)cc1; InChIKey RMLJOXFKWZWZHU-CAFBYHECSA-K; synonyms 10-formyl-H4MPT; 10-formyl-THMPT; 10-formyl-tetrahydromethanopterin; N10-formyl-5,6,7,8-tetrahydromethanopterin; MetaCyc CPD-19570; reaction: H2O + 5,10-Methenyltetrahydromethanopterin <=> H+ + 10-formyl-5,6,7,8-tetrahydromethanopterin (rxn48522)